Dll3 (MGI:MGI:1096877)
GO-CAM causal activity model. Organism: Mus musculus.

Annotated activities:
- Dll3 acts causally upstream of or within tissue development [direct assay: PMID 9272948]
- Dll3 acts causally upstream of or within somitogenesis [direct assay: PMID 9272948]
- Dll3 acts causally upstream of or within negative regulation of neurogenesis [direct assay: PMID 9272948]
- Dll3 acts causally upstream of or within paraxial mesoderm development (results in development of embryo mesoderm) [mutant phenotype: PMID 15170697]
- Dll3 acts causally upstream of or within compartment pattern specification [mutant phenotype: PMID 12001066]
- Dll3 has protein binding; input Tm9sf5 [physical interaction: PMID 34635817]
- Dll3 has protein binding; input Notch2 [physical interaction: PMID 34635817]
- Dll3 has protein binding; input Mib1 [physical interaction: PMID 16000382]
Other statements:
- Dll3 (located in plasma membrane (part of oocyte)) [direct assay: PMID 34635817]